MNXR187464: reaction in the MetaNetX namespace

Reaction: GDP + an alpha-L-Fuc-(1->2)-beta-D-Gal-(1->4)-beta-D-GlcNAc derivative = GDP-beta-L-fucose + beta-D-Galactosyl-1,4-N-acetyl-D-glucosaminyl-glycoprotein
Not balanced or not checked.
Compounds:
- GDP (MNXM1103285; chebi:58189), C10H12N5O11P2, charge -3, SMILES NC1=NC2=C(N=CN2[C@@H]2O[C@H](COP(=O)([O-])OP(=O)([O-])[O-])[C@@H](O)[C@H]2O)C(=O)N1
- an alpha-L-Fuc-(1->2)-beta-D-Gal-(1->4)-beta-D-GlcNAc derivative (MNXM163304; chebi:133510), C20H34NO15*, charge 0, SMILES [*]O[C@@H]1O[C@H](CO)[C@@H](O[C@@H]2O[C@H](CO)[C@H](O)[C@H](O)[C@H]2O[C@@H]2O[C@@H](C)[C@@H](O)[C@@H](O)[C@@H]2O)[C@H](O)[C@H]1NC(C)=O
- GDP-beta-L-fucose (MNXM1364176; chebi:57273), C16H23N5O15P2, charge -2, SMILES C[C@@H]1O[C@H](OP(=O)([O-])OP(=O)([O-])OC[C@H]2O[C@@H](N3C=NC4=C3N=C(N)NC4=O)[C@H](O)[C@@H]2O)[C@@H](O)[C@H](O)[C@@H]1O
- beta-D-Galactosyl-1,4-N-acetyl-D-glucosaminyl-glycoprotein (MNXM1417; keggC:C04791), C14H24NO11*, charge 0, SMILES [*]O[C@@H]1O[C@H](CO)[C@@H](O[C@@H]2O[C@H](CO)[C@H](O)[C@H](O)[C@H]2O)[C@H](O)[C@H]1NC(C)=O

The same reaction in each source database:
- ModelSEED rxn47478: beta-D-Galactosyl-1,4-N-acetyl-D-glucosaminyl-glycoprotein + GDP-beta-L-fucose = GDP + Type-2-H-Antigen
